# 1-Phosphatidyl-1D-myo-inositol 3,4-bisphosphate
KEGG compound C11554
Also called: 1,2-Diacyl-sn-glycero-3-phospho-(1'-myo-inositol-3',4'-bisphosphate)

Properties:
Formula: C11H19O19P3R2

Reactions:
ATP + 1-Phosphatidyl-1D-myo-inositol 4-phosphate <=> ADP + 1-Phosphatidyl-1D-myo-inositol 3,4-bisphosphate (R05795, EC 2.7.1.154)
1-Phosphatidyl-1D-myo-inositol 3,4-bisphosphate + H2O <=> 1-Phosphatidyl-1D-myo-inositol 4-phosphate + Orthophosphate (R06875, EC 3.1.3.64)
1-Phosphatidyl-1D-myo-inositol 3,4-bisphosphate + H2O <=> 1-Phosphatidyl-1D-myo-inositol 3-phosphate + Orthophosphate (R07299, EC 3.1.3.66)
Phosphatidylinositol-3,4,5-trisphosphate + H2O <=> 1-Phosphatidyl-1D-myo-inositol 3,4-bisphosphate + Orthophosphate (R09827, EC 3.1.3.36, 3.1.3.86)

Pathways:
Inositol phosphate metabolism (map00562)
Metabolic pathways (map01100)
Phosphatidylinositol signaling system (map04070)
Regulation of actin cytoskeleton (map04810)
Progesterone-mediated oocyte maturation (map04914)
Salmonella infection (map05132)

Classification:
Lipids > GP  Glycerophospholipids > GP08 Glycerophosphoinositol bisphosphates > GP0801 Diacylglycerophosphoinositol bisphosphates

Comment:
Generic compound in reaction hierarchy

Cross-references:
PubChem: 13721
ChEBI: 16152
